SynGO synapse annotation of Nlgn1
GO-CAM causal activity model. Organism: Mus musculus.
Rationale: Fig.2: "Neurexin Clusters GABA and NMDA Glutamate Receptors" Fig.3: "Neurexin Clusters Neuroligins but Not Dystroglycan" Fig.4: "Purified Neurexin Coclusters Neuroligins with Postsynaptic Proteins" Fig.5: "Neuroligin Aggregation Alone Is Synaptogenic" - "Transfection of neurons with low levels of YFP-neuroligin followed by application of beads bearing anti-YFP antibodies resulted in local clustering of the YFP-neuroligin on the surface of transfected dendrites. Such direct aggregation of YFP-neuroligin-1 resulted in coaggregation of PSD-95 but not gephyrin (Figure 5A).". Experimental description: - "Hippocampal neuron cultures were prepared from E18 rat embryos..." - Species of overexpressed NLGN1; neuroligin 1 is not stated in the paper. Authors were contacted for information (2/3/2018, [e-mail address]). Answer was: "Hi Pim, All cDNAs were originally cloned from mouse (Scheiffele et al., Cell, 2000) Best, Peter"
Gene products: Nlgn1

Annotated activities:
1. activity of Nlgn1 [cell-based assay, confocal microscopy, over expression analysis: PMID 15620359]
   part of: postsynaptic specialization assembly (occurs in glutamatergic synapse (part of hippocampal formation)) [PMID 15620359]